Reaction class: O1a-O2a:*-O1a:R-R
KEGG reaction class RC01872 (atom-type changes at the reaction centre, the different atoms and the matched atoms)

Substrate-product pairs:
* ROH / ROOH
* Alcohol / ROOH

Reactions:
* Tryparedoxin + ROOH <=> Tryparedoxin disulfide + H2O + ROH (R08360)
* Trypanothione + ROOH <=> Trypanothione disulfide + H2O + ROH (R08362)
* ROOH + 2 Thiol-containing reductant <=> Alcohol + H2O + Oxidized thiol-containing reductant (R07180)

Orthologs:
* cytosolic tryparedoxin peroxidase, trypanosomatid typical 2-Cys peroxiredoxin [EC:1.11.1.-] (K11185)
* mitochondrial tryparedoxin peroxidase, trypanosomatid typical 2-Cys peroxiredoxin [EC:1.11.1.-] (K11186)
* glutathione peroxidase-type tryparedoxin peroxidase [EC:1.11.1.-] (K11207)
